Curated chemical-gene interactions, Comparative Toxicogenomics Database (part 14 of 19)
Organism: Rattus norvegicus

- Acetylcysteine inhibits the reaction [[the compound results in increased detection of oxidative stress] which results in increased abundance of Malondialdehyde], in Liver (PMID 33740178)
- agomelatine inhibits the reaction [[[the compound Chloride results in increased abundance of the compound] which results in increased detection of oxidative stress] which results in decreased abundance of Glutathione], in Lung (PMID 37819390)
- agomelatine inhibits the reaction [[[the compound Chloride results in increased abundance of the compound] which results in increased detection of oxidative stress] which results in increased abundance of Malondialdehyde], in Lung (PMID 37819390)
- agomelatine inhibits the reaction [[[the compound Chloride results in increased abundance of the compound] which results in increased detection of oxidative stress] which results in increased abundance of Reactive Oxygen Species], in Lung (PMID 37819390)
- agomelatine inhibits the reaction [[[the compound Chloride results in increased abundance of the compound] which results in increased detection of oxidative stress] which results in increased expression of CYBB mRNA], in Lung (PMID 37819390)
- alpha-Tocopherol inhibits the reaction [[the compound results in increased detection of oxidative stress] which results in increased abundance of Reactive Oxygen Species], in Kidney Tubules, Proximal, Cell Line, Transformed, Intracellular Space (PMID 38289529)
- [the compound Chloride results in increased abundance of the compound] which affects detection of oxidative stress, in PC12 Cells (PMID 34767868)
- [the compound Chloride results in increased abundance of the compound] which affects detection of oxidative stress, in Ovary (PMID 33280922)
- [the compound Chloride results in increased abundance of the compound] which affects detection of oxidative stress, in Uterus (PMID 33280922)
- [[the compound Chloride results in increased abundance of the compound] which affects detection of oxidative stress] which results in decreased abundance of Glutathione, in Ovary (PMID 33280922)
- [[the compound Chloride results in increased abundance of the compound] which affects detection of oxidative stress] which results in increased abundance of Malondialdehyde, in PC12 Cells (PMID 34767868)
- [[the compound Chloride results in increased abundance of the compound] which affects detection of oxidative stress] which results in increased abundance of Reactive Oxygen Species, in Ovary (PMID 33280922)
- [[the compound Chloride results in increased abundance of the compound] which affects detection of oxidative stress] which results in increased abundance of Reactive Oxygen Species, in Uterus (PMID 33280922)
- [the compound Chloride results in increased abundance of the compound] which results in increased detection of oxidative stress, in Kidney (PMID 35384154)
- [the compound Chloride results in increased abundance of the compound] which results in increased detection of oxidative stress, in Lung (PMID 37819390)
- [the compound Chloride results in increased abundance of the compound] which results in increased detection of oxidative stress, in PC12 Cells (PMID 36527706)
- [the compound Chloride results in increased abundance of the compound] which results in increased detection of oxidative stress, in Fetus, Cerebral Cortex, Neurons, Cells, Cultured (PMID 36527706)
- [the compound Chloride results in increased abundance of the compound] which results in increased detection of oxidative stress, in Erythrocytes, Membranes (PMID 26089033)
- [the compound Chloride results in increased abundance of the compound] which results in increased detection of oxidative stress, in Serum (PMID 29527696, 38712533)
- [the compound Chloride results in increased abundance of the compound] which results in increased detection of oxidative stress, in Testis (PMID 32781062)
- [[the compound Chloride results in increased abundance of the compound] which results in increased detection of oxidative stress] which results in decreased abundance of Glutathione, in Serum (PMID 29527696, 38712533)
- [[the compound Chloride results in increased abundance of the compound] which results in increased detection of oxidative stress] which results in decreased abundance of Glutathione, in Testis (PMID 32781062)
- [[the compound Chloride results in increased abundance of the compound] which results in increased detection of oxidative stress] which results in decreased abundance of Glutathione, in Lung (PMID 37819390)
- [[the compound Chloride results in increased abundance of the compound] which results in increased detection of oxidative stress] which results in decreased superoxide dismutase activity, in Testis (PMID 32781062)
- [[the compound Chloride results in increased abundance of the compound] which results in increased detection of oxidative stress] which results in increased abundance of 8-Hydroxy-2'-Deoxyguanosine, in Kidney (PMID 35384154)
- [[the compound Chloride results in increased abundance of the compound] which results in increased detection of oxidative stress] which results in increased abundance of Lipid Peroxides, in Kidney (PMID 35384154)
- [[the compound Chloride results in increased abundance of the compound] which results in increased detection of oxidative stress] which results in increased abundance of Malondialdehyde, in Kidney (PMID 35384154)
- [[the compound Chloride results in increased abundance of the compound] which results in increased detection of oxidative stress] which results in increased abundance of Malondialdehyde, in Lung (PMID 37819390)
- [[the compound Chloride results in increased abundance of the compound] which results in increased detection of oxidative stress] which results in increased abundance of Malondialdehyde, in Erythrocytes, Membranes (PMID 26089033)
- [[the compound Chloride results in increased abundance of the compound] which results in increased detection of oxidative stress] which results in increased abundance of Malondialdehyde, in Testis (PMID 32781062)
- [[the compound Chloride results in increased abundance of the compound] which results in increased detection of oxidative stress] which results in increased abundance of Malondialdehyde, in Serum (PMID 29527696)
- [[the compound Chloride results in increased abundance of the compound] which results in increased detection of oxidative stress] which results in increased abundance of Nitric Oxide, in Erythrocytes, Membranes (PMID 26089033)
- [[the compound Chloride results in increased abundance of the compound] which results in increased detection of oxidative stress] which results in increased abundance of Nitric Oxide, in Serum (PMID 29527696)
- [[the compound Chloride results in increased abundance of the compound] which results in increased detection of oxidative stress] which results in increased abundance of Reactive Oxygen Species, in Lung (PMID 37819390)
- [[the compound Chloride results in increased abundance of the compound] which results in increased detection of oxidative stress] which results in increased abundance of Superoxides, in PC12 Cells, Mitochondria (PMID 36527706)
- [[the compound Chloride results in increased abundance of the compound] which results in increased detection of oxidative stress] which results in increased abundance of Superoxides, in Fetus, Cerebral Cortex, Neurons, Cells, Cultured, Mitochondria (PMID 36527706)
- [[the compound Chloride results in increased abundance of the compound] which results in increased detection of oxidative stress] which results in increased abundance of Thiobarbituric Acid Reactive Substances, in Serum (PMID 38712533)
- [[the compound Chloride results in increased abundance of the compound] which results in increased detection of oxidative stress] which results in increased DNA catabolic process, in Kidney (PMID 35384154)
- [[[the compound Chloride results in increased abundance of the compound] which results in increased detection of oxidative stress] which results in increased DNA catabolic process] which results in increased abundance of 8-Hydroxy-2'-Deoxyguanosine, in Kidney (PMID 35384154)
- [[the compound Chloride results in increased abundance of the compound] which results in increased detection of oxidative stress] which results in increased expression of CYBB mRNA, in Lung (PMID 37819390)
- [[the compound Chloride results in increased abundance of the compound] which results in increased detection of oxidative stress] which results in increased protein oxidation, in Kidney (PMID 35384154)
- [[the compound Chloride results in increased abundance of the compound] which results in increased detection of oxidative stress] which results in increased protein oxidation, in Erythrocytes, Membranes (PMID 26089033)
- the compound results in increased detection of oxidative stress, in Heart (PMID 23543441)
- the compound results in increased detection of oxidative stress, in Testis (PMID 23193971, 32347499, 33453244)
- the compound results in increased detection of oxidative stress, in Brain (PMID 34816377)
- the compound results in increased detection of oxidative stress, in Kidney (PMID 37224935, 39197519)
- the compound results in increased detection of oxidative stress, in Kidney Tubules, Proximal, Cell Line, Transformed (PMID 38289529)
- the compound results in increased detection of oxidative stress, in Liver (PMID 33740178, 38238535)
- the compound results in increased detection of oxidative stress, in Kidney Tubules, Proximal, Cells, Cultured, Intracellular Space (PMID 38255838)
- [the compound results in increased detection of oxidative stress] which results in decreased abundance of Glutathione, in Testis (PMID 32347499, 39536426)
- [the compound results in increased detection of oxidative stress] which results in decreased abundance of Glutathione, in Liver (PMID 38238535)
- [the compound results in increased detection of oxidative stress] which results in decreased abundance of Glutathione, in Kidney Tubules, Proximal, Cells, Cultured, Intracellular Space (PMID 38255838)
- [the compound results in increased detection of oxidative stress] which results in decreased glutathione peroxidase activity, in Kidney (PMID 37224935)
- [the compound results in increased detection of oxidative stress] which results in decreased superoxide dismutase activity, in Kidney (PMID 37224935)
- [the compound results in increased detection of oxidative stress] which results in decreased superoxide dismutase activity, in Testis (PMID 39536426)
- [the compound results in increased detection of oxidative stress] which results in increased abundance of Glutathione, in Kidney (PMID 37224935)
- [the compound results in increased detection of oxidative stress] which results in increased abundance of Malondialdehyde, in Brain (PMID 34816377)
- [the compound results in increased detection of oxidative stress] which results in increased abundance of Malondialdehyde, in Testis (PMID 32347499, 33453244, 39536426)
- [the compound results in increased detection of oxidative stress] which results in increased abundance of Malondialdehyde, in Kidney (PMID 37224935, 39197519)
- [the compound results in increased detection of oxidative stress] which results in increased abundance of Malondialdehyde, in Liver (PMID 33740178, 38238535)
- [the compound results in increased detection of oxidative stress] which results in increased abundance of Malondialdehyde, in Kidney Tubules, Proximal, Cells, Cultured, Intracellular Space (PMID 38255838)
- [the compound results in increased detection of oxidative stress] which results in increased abundance of Reactive Oxygen Species, in Kidney Tubules, Proximal, Cell Line, Transformed, Intracellular Space (PMID 38289529)
- [the compound results in increased detection of oxidative stress] which results in increased abundance of Reactive Oxygen Species, in Kidney Tubules, Proximal, Cells, Cultured, Intracellular Space (PMID 38255838)
- [the compound results in increased detection of oxidative stress] which results in increased abundance of Reactive Oxygen Species, in Testis (PMID 39536426)
- [the compound results in increased detection of oxidative stress] which results in increased abundance of Superoxides, in Kidney Tubules, Proximal, Cell Line, Transformed, Intracellular Space (PMID 38289529)
- [Chlorpyrifos co-treated with the compound] results in increased detection of oxidative stress, in Liver (PMID 28433638)
- chrysin inhibits the reaction [[the compound results in increased detection of oxidative stress] which results in decreased glutathione peroxidase activity], in Kidney (PMID 37224935)
- chrysin inhibits the reaction [[the compound results in increased detection of oxidative stress] which results in increased abundance of Glutathione], in Kidney (PMID 37224935)
- chrysin inhibits the reaction [[the compound results in increased detection of oxidative stress] which results in increased abundance of Malondialdehyde], in Kidney (PMID 37224935)
- diallyl disulfide inhibits the reaction [[the compound results in increased detection of oxidative stress] which results in decreased abundance of Glutathione], in Testis (PMID 39536426)
- diallyl disulfide inhibits the reaction [[the compound results in increased detection of oxidative stress] which results in decreased superoxide dismutase activity], in Testis (PMID 39536426)
- diallyl disulfide inhibits the reaction [[the compound results in increased detection of oxidative stress] which results in increased abundance of Malondialdehyde], in Testis (PMID 39536426)
- diallyl disulfide inhibits the reaction [[the compound results in increased detection of oxidative stress] which results in increased abundance of Reactive Oxygen Species], in Testis (PMID 39536426)
- galangin inhibits the reaction [[[the compound Chloride results in increased abundance of the compound] which results in increased detection of oxidative stress] which results in increased abundance of 8-Hydroxy-2'-Deoxyguanosine], in Kidney (PMID 35384154)
- galangin inhibits the reaction [[[the compound Chloride results in increased abundance of the compound] which results in increased detection of oxidative stress] which results in increased abundance of Lipid Peroxides], in Kidney (PMID 35384154)
- galangin inhibits the reaction [[[the compound Chloride results in increased abundance of the compound] which results in increased detection of oxidative stress] which results in increased abundance of Malondialdehyde], in Kidney (PMID 35384154)
- galangin inhibits the reaction [[[[the compound Chloride results in increased abundance of the compound] which results in increased detection of oxidative stress] which results in increased DNA catabolic process] which results in increased abundance of 8-Hydroxy-2'-Deoxyguanosine], in Kidney (PMID 35384154)
- galangin inhibits the reaction [[[the compound Chloride results in increased abundance of the compound] which results in increased detection of oxidative stress] which results in increased protein oxidation], in Kidney (PMID 35384154)
- gamma-glutamylcysteine inhibits the reaction [[[the compound Chloride results in increased abundance of the compound] which affects detection of oxidative stress] which results in increased abundance of Malondialdehyde], in PC12 Cells (PMID 34767868)
- Grape Seed Proanthocyanidins inhibits the reaction [[[the compound Chloride results in increased abundance of the compound] which results in increased detection of oxidative stress] which results in increased abundance of Malondialdehyde], in Erythrocytes, Membranes (PMID 26089033)
- Grape Seed Proanthocyanidins inhibits the reaction [[[the compound Chloride results in increased abundance of the compound] which results in increased detection of oxidative stress] which results in increased abundance of Nitric Oxide], in Erythrocytes, Membranes (PMID 26089033)
- Grape Seed Proanthocyanidins inhibits the reaction [[[the compound Chloride results in increased abundance of the compound] which results in increased detection of oxidative stress] which results in increased protein oxidation], in Erythrocytes, Membranes (PMID 26089033)
- icariin inhibits the reaction [[the compound results in increased detection of oxidative stress] which results in increased abundance of Malondialdehyde], in Kidney (PMID 39197519)
- morin inhibits the reaction [[the compound results in increased detection of oxidative stress] which results in decreased abundance of Glutathione], in Liver (PMID 38238535)
- morin inhibits the reaction [[the compound results in increased detection of oxidative stress] which results in increased abundance of Malondialdehyde], in Liver (PMID 38238535)
- Pectins inhibits the reaction [the compound results in increased detection of oxidative stress], in Testis (PMID 23193971)
- puerarin inhibits the reaction [[[the compound Chloride results in increased abundance of the compound] which results in increased detection of oxidative stress] which results in increased abundance of Superoxides], in PC12 Cells, Mitochondria (PMID 36527706)
- puerarin inhibits the reaction [[[the compound Chloride results in increased abundance of the compound] which results in increased detection of oxidative stress] which results in increased abundance of Superoxides], in Fetus, Cerebral Cortex, Neurons, Cells, Cultured, Mitochondria (PMID 36527706)
- Quercetin inhibits the reaction [the compound results in increased detection of oxidative stress], in Heart (PMID 23543441)
- Quercetin inhibits the reaction [[the compound results in increased detection of oxidative stress] which results in decreased abundance of Glutathione], in Testis (PMID 32347499)
- Quercetin inhibits the reaction [[the compound results in increased detection of oxidative stress] which results in increased abundance of Malondialdehyde], in Testis (PMID 32347499)
- royal jelly inhibits the reaction [[[the compound Chloride results in increased abundance of the compound] which results in increased detection of oxidative stress] which results in decreased abundance of Glutathione], in Serum (PMID 29527696)
- royal jelly inhibits the reaction [[[the compound Chloride results in increased abundance of the compound] which results in increased detection of oxidative stress] which results in increased abundance of Malondialdehyde], in Serum (PMID 29527696)
- royal jelly inhibits the reaction [[[the compound Chloride results in increased abundance of the compound] which results in increased detection of oxidative stress] which results in increased abundance of Nitric Oxide], in Serum (PMID 29527696)
- Sitagliptin Phosphate inhibits the reaction [[the compound results in increased detection of oxidative stress] which results in increased abundance of Malondialdehyde], in Testis (PMID 33453244)
- SRT1720 inhibits the reaction [[[the compound Chloride results in increased abundance of the compound] which results in increased detection of oxidative stress] which results in increased abundance of Superoxides], in PC12 Cells, Mitochondria (PMID 36527706)
- SRT1720 inhibits the reaction [[[the compound Chloride results in increased abundance of the compound] which results in increased detection of oxidative stress] which results in increased abundance of Superoxides], in Fetus, Cerebral Cortex, Neurons, Cells, Cultured, Mitochondria (PMID 36527706)
- wogonin inhibits the reaction [[[the compound Chloride results in increased abundance of the compound] which results in increased detection of oxidative stress] which results in decreased abundance of Glutathione], in Testis (PMID 32781062)
- wogonin inhibits the reaction [[[the compound Chloride results in increased abundance of the compound] which results in increased detection of oxidative stress] which results in decreased superoxide dismutase activity], in Testis (PMID 32781062)
- wogonin inhibits the reaction [[[the compound Chloride results in increased abundance of the compound] which results in increased detection of oxidative stress] which results in increased abundance of Malondialdehyde], in Testis (PMID 32781062)
- [the compound Chloride results in increased abundance of the compound] which results in increased DNA catabolic process, in Kidney (PMID 35384154)
- [[the compound Chloride results in increased abundance of the compound] which results in increased DNA catabolic process] which results in increased abundance of 8-Hydroxy-2'-Deoxyguanosine, in Kidney (PMID 35384154)
- galangin inhibits the reaction [[[the compound Chloride results in increased abundance of the compound] which results in increased DNA catabolic process] which results in increased abundance of 8-Hydroxy-2'-Deoxyguanosine], in Kidney (PMID 35384154)
- [the compound Chloride results in increased abundance of the compound] which affects DNA catabolic process, endonucleolytic, in Lymphocytes (PMID 26089033)
- Grape Seed Proanthocyanidins inhibits the reaction [[the compound Chloride results in increased abundance of the compound] which affects DNA catabolic process, endonucleolytic], in Lymphocytes (PMID 26089033)
- [the compound Chloride results in increased abundance of the compound] which affects DNA methylation, in Granulosa Cells (PMID 39119833)
- the compound results in decreased DNA methylation, in Testis (PMID 20137407)
- the compound inhibits the reaction [dimethyl sulfate results in increased DNA modification], in Liver, Cell Line, Tumor (PMID 3683394)
- the compound results in increased DNA modification, in Brain (PMID 35316447)
- the compound results in increased DNA modification, in Liver (PMID 37886005)
- [the compound results in increased DNA modification] which results in increased abundance of 8-Hydroxy-2'-Deoxyguanosine, in Brain (PMID 35316447)
- [the compound results in increased DNA modification] which results in increased abundance of 8-Hydroxy-2'-Deoxyguanosine, in Liver (PMID 37886005)
- carvacrol inhibits the reaction [[the compound results in increased DNA modification] which results in increased abundance of 8-Hydroxy-2'-Deoxyguanosine], in Brain (PMID 35316447)
- Gallic Acid inhibits the reaction [[the compound results in increased DNA modification] which results in increased abundance of 8-Hydroxy-2'-Deoxyguanosine], in Liver (PMID 37886005)
- the compound affects drinking behavior (PMID 34237468, 36278208)
- Gallic Acid inhibits the reaction [the compound affects drinking behavior] (PMID 34237468)
- [Lead co-treated with the compound co-treated with Mercury co-treated with Arsenic] affects drinking behavior (PMID 37676925)
- [Selenium co-treated with Zinc] inhibits the reaction [[Lead co-treated with the compound co-treated with Mercury co-treated with Arsenic] affects drinking behavior] (PMID 37676925)
- Selenium inhibits the reaction [[Lead co-treated with the compound co-treated with Mercury co-treated with Arsenic] affects drinking behavior] (PMID 37676925)
- Zinc inhibits the reaction [[Lead co-treated with the compound co-treated with Mercury co-treated with Arsenic] affects drinking behavior] (PMID 37676925)
- [the compound co-treated with decabromobiphenyl ether] affects erythrocyte homeostasis, in Blood (PMID 27181932)
- [[the compound Chloride results in increased abundance of the compound] which affects ovulation cycle process] which results in decreased estrus, in Vagina (PMID 33280922)
- the compound results in decreased excitatory postsynaptic potential, in Central Nervous System, Neurons, Cells, Cultured (PMID 8884763)
- [the compound Chloride results in increased abundance of the compound] which affects exploration behavior (PMID 35489423)
- [the compound Chloride results in increased abundance of the compound] which results in decreased fat cell proliferation, in Body Regions (PMID 38712533)
- [Chlorpyrifos co-treated with the compound] affects fatty acid metabolic process, in Liver (PMID 28433638)
- the compound affects feeding behavior (PMID 34237468, 36278208)
- [the compound Chloride results in increased abundance of the compound] which results in decreased feeding behavior (PMID 31390532)
- Chlorogenic Acid inhibits the reaction [[the compound Chloride results in increased abundance of the compound] which results in decreased feeding behavior] (PMID 31390532)
- Gallic Acid inhibits the reaction [the compound affects feeding behavior] (PMID 34237468)
- [Lead co-treated with the compound co-treated with Mercury co-treated with Arsenic] affects feeding behavior (PMID 37676925)
- [Selenium co-treated with Zinc] inhibits the reaction [[Lead co-treated with the compound co-treated with Mercury co-treated with Arsenic] affects feeding behavior] (PMID 37676925)
- Selenium inhibits the reaction [[Lead co-treated with the compound co-treated with Mercury co-treated with Arsenic] affects feeding behavior] (PMID 37676925)
- Zinc inhibits the reaction [[Lead co-treated with the compound co-treated with Mercury co-treated with Arsenic] affects feeding behavior] (PMID 37676925)
- [the compound Chloride results in increased abundance of the compound] which affects female gonad development, in Ovary (PMID 33280922)
- [[the compound Chloride results in increased abundance of the compound] which affects female gonad development] which results in increased activity of MPO protein, in Ovary (PMID 33280922)
- [[the compound Chloride results in increased abundance of the compound] which affects female gonad development] which results in increased activity of NAGLU protein, in Ovary (PMID 33280922)
- [the compound Chloride results in increased abundance of the compound] which results in increased ferroptosis, in PC12 Cells (PMID 34558789)
- MIR34A mRNA affects the reaction [[the compound Chloride results in increased abundance of the compound] which results in increased ferroptosis], in PC12 Cells (PMID 34558789)
- 1,2-bis(2-aminophenoxy)ethane N,N,N',N'-tetraacetic acid acetoxymethyl ester inhibits the reaction [the compound results in decreased gap junction-mediated intercellular transport], in Hepatocytes, Cell Line (PMID 26165643)
- the compound results in decreased gap junction-mediated intercellular transport, in Hepatocytes, Cell Line (PMID 26165643)
- Carbenoxolone promotes the reaction [the compound results in decreased gap junction-mediated intercellular transport], in Hepatocytes, Cell Line (PMID 26165643)
- [Carbenoxolone results in decreased gap junction-mediated intercellular transport] inhibits the reaction [the compound results in increased positive regulation of cell killing], in Hepatocytes, Cell Line (PMID 26165643)
- Egtazic Acid inhibits the reaction [the compound results in decreased gap junction-mediated intercellular transport], in Hepatocytes, Cell Line (PMID 26165643)
- Thioctic Acid inhibits the reaction [the compound results in decreased gap junction-mediated intercellular transport], in Hepatocytes, Cell Line (PMID 26165643)
- bergenin inhibits the reaction [[the compound affects regulation of glomerular filtration] which results in decreased glomerular filtration], in Kidney (PMID 37949422)
- [the compound affects regulation of glomerular filtration] which results in decreased glomerular filtration, in Kidney (PMID 37949422)
- [the compound Chloride results in increased abundance of the compound] which affects glucose metabolic process, in Serum (PMID 33280922)
- [[the compound Chloride results in increased abundance of the compound] which affects glucose metabolic process] which results in increased abundance of Glucose, in Serum (PMID 33280922)
- [the compound Chloride results in increased abundance of the compound] which results in decreased glutamate-cysteine ligase activity, in Kidney (PMID 35384154)
- galangin inhibits the reaction [[the compound Chloride results in increased abundance of the compound] which results in decreased glutamate-cysteine ligase activity], in Kidney (PMID 35384154)
- Acetylcysteine inhibits the reaction [the compound results in decreased glutathione biosynthetic process], in Neuroglia, Cell Line, Tumor (PMID 18573614)
- [the compound Chloride results in increased abundance of the compound] which affects glutathione biosynthetic process, in Kidney (PMID 31639282)
- [the compound Chloride results in increased abundance of the compound] which affects glutathione biosynthetic process, in Liver (PMID 31639282)
- [[the compound Chloride results in increased abundance of the compound] which affects glutathione biosynthetic process] which results in decreased abundance of Glutathione, in Kidney (PMID 31639282)
- [[the compound Chloride results in increased abundance of the compound] which affects glutathione biosynthetic process] which results in decreased abundance of Glutathione, in Liver (PMID 31639282)
- the compound results in decreased glutathione biosynthetic process, in Neuroglia, Cell Line, Tumor (PMID 18573614)
- the compound results in decreased glutathione biosynthetic process, in Heart (PMID 21787725, 22995158, 23543441)
- the compound results in decreased glutathione biosynthetic process, in Brain (PMID 24952260)
- the compound results in increased glutathione biosynthetic process, in Kidney (PMID 25388156)
- the compound results in increased glutathione biosynthetic process, in Kidney Tubules, Proximal, Cell Line, Transformed (PMID 25388156)

Compound: Cadmium (MeSH D002104)
